L-methionine degradation II

Organisms with evidence: Pseudomonas putida, Arabidopsis thaliana, Homo sapiens, Escherichia coli str. K-12 substr. MG1655, Pseudomonas deceptionensis, Rattus norvegicus, Saccharomyces cerevisiae, Salmonella enterica subsp. enterica serovar Typhimurium str. LT2
Source: MetaCyc

Identifier: PWY-701
Pathway class: L-methionine Degradation
Linked pathways: 2-oxobutanoate -> 2-oxobutanoate degradation I
Expected taxonomic range: Embryophyta; Fungi; Entamoebidae; Bacteria

Reactions in order:
1. L-methionine => methanethiol + (2Z)-2-aminobut-2-enoate (RXN-14301)
   enzyme: methionine γ-lyase [Pseudomonas putida], encoded by mdeA (P13254); cofactors: pyridoxal 5'-phosphate; inhibited by hydroxylamine, penicillamine, L-cycloserine, N-ethylmaleimide
   enzyme: methionine gamma-lyase [Arabidopsis thaliana], encoded by AT1G64660 (At1g64660); located in cytosol
2. (2Z)-2-aminobut-2-enoate => 2-iminobutanoate (RXN-15121; spontaneous)
   enzyme: Cystathionine gamma-lyase [Homo sapiens], encoded by CTH (P32929)
   enzyme: L-serine dehydratase/L-threonine deaminase [Homo sapiens], encoded by SDS (P20132)
   enzyme: Serine dehydratase-like [Homo sapiens], encoded by SDSL (Q96GA7)
   enzyme: L-threonine dehydratase catabolic TdcB [Escherichia coli], encoded by tdcB (b3117); located in cytosol
   enzyme: L-threonine dehydratase biosynthetic IlvA [Escherichia coli], encoded by ilvA (b3772); located in cytosol
   enzyme: L-methionine gamma-lyase [Pseudomonas deceptionensis], encoded by megL (SAMN04489800_2602)
   enzyme: Cystathionine gamma-synthase [Escherichia coli], encoded by metB (b3939); located in cytosol
   enzyme: Cystathionine gamma-lyase [Rattus norvegicus], encoded by Cth (P18757)
   enzyme: Cystathionine gamma-lyase [Saccharomyces cerevisiae], encoded by CYS3 (YAL012W)
3. 2-iminobutanoate + H2O => 2-oxobutanoate + ammonium (EC 3.5.99.10; RXN-15123; spontaneous)
   enzyme: 2-iminobutanoate deaminase [Salmonella enterica], encoded by ridA (STM4458)

Genes (12): mdeA, AT1G64660, CTH, SDS, SDSL, tdcB, ilvA, megL, metB, Cth, CYS3, ridA
